Possible Homo sapiens genes, matched automatically to the figure's text: YAP1, AJUBA, MST1, LATS2, LATS1

Caption: A schematic illustration depicting the dysregulation of the NF2/Merlin-Hippo signaling cascade in mesothelioma cells. Extracellular signals are transmitted through cell–cell interactions (via cadherins), cell–matrix interactions (via integrins), and growth factor receptors, such as receptor tyrosine kinases, influencing the tumor-suppressive function of Merlin. When Merlin is in an active, underphosphorylated state, it modulates the Hippo signaling cascade and inhibits the activity of YAP1/TAZ transcriptional coactivators. However, in mesothelioma cells, frequent alterations in Merlin (the NF2 gene product) and key Hippo signaling pathway components, including LATS1/2, lead to YAP1/TAZ activation (underphosphorylation). This, in turn, promotes the expression of multiple pro-oncogenic genes
Paper: Molecular Mechanisms of Tumor Progression and Novel Therapeutic and Diagnostic Strategies in Mesothelioma. Taketo Kato, et al. Int J Mol Sci. 2025 May;26(9). PMC12072309, F1
Pathway figure: Schematic illustration depicting the dysregulation of the NF2/Merlin-Hippo signaling cascade in mesothelioma cells
